SNRPB (small nuclear ribonucleoprotein polypeptides B and B1)
Signalling relations curated in SPIKE. Organism: Homo sapiens.

Member of: snRNP Sm core complex (complex); U7 snRNP-specific Sm core complex (complex)
Interacts with: SART3 (IP) [PMID 17353931]; CD2BP2 [PMID 15105431]; PRPF8 (IP) [PMID 17353931]; ASCC2 (IP) [PMID 16169070]; GEMIN5 (Y2H) [PMID 17145710]; KHK (Y2H) [PMID 17145710, 17353931]; SMNDC1 (Y2H) [PMID 17145710]; GEMIN4 (Y2H) [PMID 10725331, 17145710, 17353931]; HTATSF1 (Y2H) [PMID 17145710, 17353931]; STRAP [PMID 15848170]; SF3A2 [PMID 17332742]; SMN2 [PMID 9323129]; SNRNP200 (Y2H) [PMID 17145710, 17353931]; CSNK2B (IP) [PMID 16713569]; PRPF6 (Y2H) [PMID 17145710, 17353931]; HIGD1A (Y2H) [PMID 17145710, 17353931]; ERG28 (IP) [PMID 16169070]; GIGYF2 (Y2H) [PMID 16120600]; DYNC1H1 (Y2H) [PMID 17145710, 17353931]; SMN1 (Y2H) [PMID 17145710]; SKIC2 (Y2H) [PMID 15231747, 17145710]; PSMA3 (IP) [PMID 16169070, 16713569]; EFTUD2 (Y2H) [PMID 17145710, 17353931]; COPB1 (IP) [PMID 16713569]